formaldehyde dehydrogenase
Rhea reaction RHEA:16425

Enzyme classification: EC 1.2.1.46, formaldehyde dehydrogenase
Equation: formaldehyde + NAD(+) + H2O = formate + NADH + 2 H(+)
Participants:
- formaldehyde: CHEBI:16842; formula CH2O, charge 0; SMILES C=O
- NAD(+) [NAD(1−)]: CHEBI:57540; formula C21H26N7O14P2, charge -1; SMILES NC(=O)c1ccc[n+]([C@@H]2O[C@H](COP(=O)([O-])OP(=O)([O-])OC[C@H]3O[C@@H](n4cnc5c(N)ncnc54)[C@H](O)[C@@H]3O)[C@@H](O)[C@H]2O)c1
- H2O [water]: CHEBI:15377; formula H2O, charge 0; SMILES O
- formate: CHEBI:15740; formula CHO2, charge -1; SMILES O=C[O-]
- NADH [NADH(2−)]: CHEBI:57945; formula C21H27N7O14P2, charge -2; SMILES NC(=O)C1=CN([C@@H]2O[C@H](COP(=O)([O-])OP(=O)([O-])OC[C@H]3O[C@@H](n4cnc5c(N)ncnc54)[C@H](O)[C@@H]3O)[C@@H](O)[C@H]2O)C=CC1
- 2 x H(+) [hydron]: CHEBI:15378; formula H, charge 1; SMILES [H+]
Reaction SMILES (left to right): [H]C([H])=O.NC(=O)C1=CC=C[N+]([C@@H]2O[C@H](COP(=O)([O-])OP(=O)([O-])OC[C@H]3O[C@@H](N4C=NC5=C4N=CN=C5N)[C@H](O)[C@@H]3O)[C@@H](O)[C@H]2O)=C1.[H]O[H]>>[H]C(=O)[O-].NC(=O)C1=CN([C@@H]2O[C@H](COP(=O)([O-])OP(=O)([O-])OC[C@H]3O[C@@H](N4C=NC5=C4N=CN=C5N)[C@H](O)[C@@H]3O)[C@@H](O)[C@H]2O)C=CC1.[H+].[H+]
Status: approved, chemically balanced.
Gene Ontology function: GO:0018467 formaldehyde dehydrogenase (NAD+) activity
Cross-references: MetaCyc FORMALDEHYDE-DEHYDROGENASE-RXN; KEGG R00604
Specific form of: an aldehyde + NAD(+) + H2O = a carboxylate + NADH + 2 H(+) (RHEA:16185)

Enzymes curated in Swiss-Prot (18 proteins, 12 organisms):
- Bacillus subtilis (strain 168): yycR, Glutathione-independent formaldehyde dehydrogenase (Q45604; physiological direction left-to-right; experimental; PMID:39470218)
- Homo sapiens (Human): ALDH2, Aldehyde dehydrogenase, mitochondrial (P05091; physiological direction left-to-right; experimental; PMID:33355142); ALDH9A1, 4-trimethylaminobutyraldehyde dehydrogenase (P49189; experimental; PMID:1799975)
- Pseudomonas aeruginosa (strain LESB58): fdhA, Glutathione-independent formaldehyde dehydrogenase (P0DXZ0; experimental; PMID:23989142, PMID:24125754)
- Pseudomonas putida (Arthrobacter siderocapsulatus): fdhA, Glutathione-independent formaldehyde dehydrogenase (P46154; experimental; PMID:6526822, PMID:9059646)
- Bos taurus (Bovine): ALDH2, Aldehyde dehydrogenase, mitochondrial (P20000; physiological direction left-to-right; by similarity); ALDH9A1, 4-trimethylaminobutyraldehyde dehydrogenase (Q2KJH9; by similarity)
- Equus caballus (Horse): ALDH2, Aldehyde dehydrogenase, mitochondrial (P12762; physiological direction left-to-right; by similarity)
- Mesocricetus auratus (Golden hamster): ALDH2, Aldehyde dehydrogenase, mitochondrial (P81178; physiological direction left-to-right; by similarity)
- Mus musculus (Mouse): Aldh2, Aldehyde dehydrogenase, mitochondrial (P47738; physiological direction left-to-right; by similarity); Aldh9a1, 4-trimethylaminobutyraldehyde dehydrogenase (Q9JLJ2; by similarity)
- Pongo abelii (Sumatran orangutan) (Pongo pygmaeus abelii): ALDH9A1, 4-trimethylaminobutyraldehyde dehydrogenase (Q5R8A4; by similarity); ALDH2, Aldehyde dehydrogenase, mitochondrial (Q5RF00; physiological direction left-to-right; by similarity)
- Pseudomonas aeruginosa (strain ATCC 15692 / DSM 22644 / CIP 104116 / JCM 14847 / LMG 12228 / 1C / PRS 101 / PAO1): fdhA, Glutathione-independent formaldehyde dehydrogenase (Q9HTE3; by similarity)
- Rattus norvegicus (Rat): Aldh2, Aldehyde dehydrogenase, mitochondrial (P11884; physiological direction left-to-right; by similarity); Aldh9a1, 4-trimethylaminobutyraldehyde dehydrogenase (Q9JLJ3; by similarity)
- Sus scrofa (Pig): ALDH9A1, 4-trimethylaminobutyraldehyde dehydrogenase (Q29228; by similarity); ALDH2, Aldehyde dehydrogenase, mitochondrial (Q2XQV4; physiological direction left-to-right; by similarity)

Literature: PMID:2071588, PMID:7461603, PMID:9059646, PMID:6526822
